Reaction catalysed:
- 2 L-tyrosyl-tRNA(Tyr) = cyclo(L-tyrosyl-L-tyrosyl) + 2 tRNA(Tyr)
Rhea reactions: 2 L-tyrosyl-tRNA(Tyr) = cyclo(L-tyrosyl-L-tyrosyl) + 2 tRNA(Tyr) (RHEA:46448)

Swiss-Prot proteins (2 in 2 organisms):
- Mycobacterium tuberculosis (strain ATCC 25618 / H37Rv): Rv2275 (P9WPF9)
- Mycobacterium tuberculosis (strain CDC 1551 / Oshkosh): MT2335 (P9WPF8)

This is EC 2.3.2.21, cyclo(L-tyrosyl-L-tyrosyl) synthase.
Other names: cyclodityrosine synthase
Class: Transferases (EC 2.-.-.-) > Acyltransferases (EC 2.3.-.-) > Aminoacyltransferases (EC 2.3.2.-)
Comments:
- The reaction proceeds following a ping-pong mechanism forming a covalent intermediate between an active site serine and the first L-tyrosine residue.
- The protein, from the bacterium Mycobacterium tuberculosis, also forms small amounts of cyclo(L-tyrosyl-L-phenylalanyl).
